Septin6 (MGI:MGI:1888939)
Organism: Mus musculus
Type: Gene Ontology causal activity model

Annotated activities:
- Septin6 has protein binding; input Septin7; occurs in cerebral cortex neuron [physical interaction: PMID 24113571]
Other statements:
- Septin6 (located in axon terminus (part of brain; part of neuron)) [direct assay: PMID 11064363]
- Septin6 (located in cleavage furrow (part of helper T cell)) [direct assay: PMID 22232702]
- Septin6 (located in septin collar (part of helper T cell)) [direct assay: PMID 22232702]
- Septin6 (located in septin ring (part of helper T cell)) [direct assay: PMID 22232702]
- Septin6 (located in synaptic vesicle (part of brain; part of neuron)) [direct assay: PMID 11064363]